The proposed mechanism of induction of proasthmatic changes in ASM responsiveness following prolonged homologous B2AR desensitization
Mechanism regulating proasthmatic effects of prolonged homologous β2-adrenergic receptor desensitization in airway smooth muscle. Gustavo Nino, et al. Am J Physiol Lung Cell Mol Physiol. 2009 Oct;297(4):L746-L757. PMC2770790, F10

Schematic representation of the proposed mechanism of induction of proasthmatic changes in ASM responsiveness following prolonged homologous β2AR desensitization. During early β2AR signaling initiated by ASM exposure to a β2AR agonist (e.g., salmeterol or isoproterenol), activation of PKA leads to acute uncoupling of the phosphorylated β2AR from Gs protein (, ) and activation of Gi-βγ signaling, a phenomenon that may be reflective of PKA-induced switching of β2AR coupling from Gs to Gi (, ). Activation of the Gi-βγ-subunit then initiates Src-mediated stimulation of the Ras/Raf1/MEK1/2 signaling pathway, resulting in downstream ERK1/2 activation which, in turn, leads to phosphorylation of the transcription factors CREB and ATF1 and their induction of CRE-driven PDE4D5 gene transcription. The latter induction of PDE4 expression and action results in homologous β2AR desensitization (i.e., late β2AR hyporesponsiveness) that is evidenced by attenuated cAMP accumulation in response to subsequent β2AR agonist exposure, which is associated with impaired ASM relaxation and heightened ASM contractility (). The inhibitors used herein to identify the above signaling pathways are indicated within the boxes shown. It is important to note that this schematic representation of the proposed mechanism underlying prolonged homologous β2AR desensitization in ASM does not depict the reported acute interactions between PKA and PDE4 activity and between ERK and PDE4 activity and its acute feedback modulation by PKA activation that have been implicated in other cell types (). AC, adenylyl cyclase.
